An enzyme

Reaction
* geraniol = (3S)-linalool

Reactions in KEGG
* Geraniol <=> (+)-Linalool (R09708)

Substrates
* geraniol

Products
* (3S)-linalool

Pathways
* Monoterpenoid biosynthesis (map00902)
* Biosynthesis of secondary metabolites (map01110)

The enzyme described above: geraniol isomerase
EC 5.4.4.4
Class: Isomerases > Intramolecular transferases > Transferring hydroxy groups
Systematic name: geraniol hydroxymutase

Comment
* In absence of oxygen the bifunctional linalool dehydratase-isomerase can catalyse in vitro two reactions, the isomerization of (3S)-linalool to geraniol and the hydration of myrcene to (3S)-linalool, the latter activity being classified as EC 4.2.1.127, linalool dehydratase.

Orthologs
* linalool dehydratase / geraniol isomerase (ldi, K20614)

History
* EC 5.4.4.4 created 2011, modified 2012

References
* Brodkorb D et al. Linalool dehydratase-isomerase, a bifunctional enzyme in the anaerobic degradation of monoterpenes. J Biol Chem 285:30436-42 (2010) PMID:20663876
* Luddeke F and Harder J. Enantiospecific (S)-(+)-linalool formation from beta-myrcene by linalool dehydratase-isomerase. Z Naturforsch C 66:409-12 (2011) PMID:21950166
